WASF1: pathway-derived functional interactions
Reactome functional interaction network. Organism: Homo sapiens.

WASF1 acts on [activation] ACTR2, ACTR3, ARPC1A, ARPC1B, ARPC2, ARPC3, ARPC4, ARPC5.
WASF1 is acted on by [activation] RAC1.
WASF1 is functionally linked, without direction, to [same complex, shared input] RAC3.
WASF1 is functionally linked, without direction, to [same complex] ABI1, ABI2, BRK1, CYFIP1, CYFIP2, NCKAP1, NCKAP1L.